Relations of Homo sapiens ATG9B in Comparative Toxicogenomics Database, through Pathway Commons
Gene-to-gene relations here were derived automatically, often by joining two papers through a shared chemical. They need not mean that one gene acts on the other.

ATG9B has its expression controlled by TNF [PMID 33609687].
ATG9B is affected by 4,4'-sulfonyldiphenol [PMID 27685785]; Arsenic [PMID 25304211]; BKM120 [PMID 36139627]; CH-223191 [PMID 28655636]; Lactic Acid [PMID 30851411]; Licochalcone B [PMID 33647349]; N(alpha)-methyl-L-tryptophan [PMID 31054353]; Resveratrol [PMID 23557933]; S-(1,2-dichlorovinyl)-L-cysteine [PMID 35811015]; acrylamide [PMID 32763439]; benzo[a]pyrene [PMID 27901495]; bisphenol A [PMID 31601247]; folic acid [PMID 21867686]; fulvestrant [PMID 31601247]; lipopolysaccharide [PMID 35811015]; nickel atom [PMID 24768652]; octadecanoic acid [PMID 32347412]; sodium dodecyl sulfate [PMID 31734321]; sotorasib [PMID 36139627]; trametinib [PMID 36139627]; trovafloxacin [PMID 33609687]; valproic acid [PMID 29154799].